Organism: Methanosarcina barkeri (strain Fusaro / DSM 804)

Sub-pathway: L-isoleucine from 2-oxobutanoate
Step 2 of 4: Ketol-acid reductoisomerase (NADP(+)), gene ilvC (Mbar_A0220), UniProt Q46FY8, EC 1.1.1.86
  (2R)-2,3-dihydroxy-3-methylbutanoate + NADP(+) = (2S)-2-acetolactate + NADPH + H(+) [RHEA:22068]
  (2R,3R)-2,3-dihydroxy-3-methylpentanoate + NADP(+) = (S)-2-ethyl-2-hydroxy-3-oxobutanoate + NADPH + H(+) [RHEA:13493]
  Cofactors: Mg(2+)
  Function: Involved in the biosynthesis of branched-chain amino acids (BCAA). Catalyzes an alkyl-migration followed by a ketol-acid reduction of (S)-2-acetolactate (S2AL) to yield (R)-2,3-dihydroxy-isovalerate. In the isomerase reaction, S2AL is rearranged via a Mg-dependent methyl migration to produce 3-hydroxy-3-methyl-2-ketobutyrate (HMKB). In the reductase reaction, this 2-ketoacid undergoes a metal-dependent reduction by NADPH to yield (R)-2,3-dihydroxy-isovalerate.
  Evidence for the pathway: by sequence model
Step 3 of 4: Dihydroxy-acid dehydratase, gene ilvD (Mbar_A2069), UniProt Q46AU2, EC 4.2.1.9
  (2R)-2,3-dihydroxy-3-methylbutanoate => 3-methyl-2-oxobutanoate + H2O [RHEA:24809]
  (2R,3R)-2,3-dihydroxy-3-methylpentanoate => (S)-3-methyl-2-oxopentanoate + H2O [RHEA:27694]
  Cofactors: [2Fe-2S] cluster, Mg(2+)
  Evidence for the pathway: by sequence model

Pathway: L-isoleucine biosynthesis (amino-acid biosynthesis) in Methanosarcina barkeri (strain Fusaro / DSM 804).
